PLEKHA6, pleckstrin homology domain containing, family A member 6 (Homo sapiens)

Lipid-related gene in the LIPID MAPS Proteome Database (LMP005537). Gene ID 22874. UniProt Q9Y2H5.

Synonyms: PEPP-3; PEPP3
Alternate names: pleckstrin homology domain-containing family A member 6; PH domain-containing family A member 6; phosphoinositol 3-phosphate-binding protein 3; phosphoinositol 3-phosphate-binding protein-3
Map Location: 1q32.1
Similarity: Contains 1 PH domain. {ECO
Similarity: Contains 1 PH domain. {ECO:0000255 PROSITE- ProRule:PRU00145}.
Tissue Specificity: Highly expressed in heart, kidney and throughout the brain.
Domains: Pleckstrin homology domain; Pleckstrin homology-like domain